Text mining of the figure suggests these Homo sapiens genes: KLK2, CPN1, CFI, CUBN, AR, HNF1A, EP300, CTNNB1, BRCA1

Caption: (A) Schematic representation of the peptide generation pathway. KNG1 is first cleaved by KLK2 to form KNG1K438-R457, and subsequently the C-terminal arginine is removed by CPN1. (B) Ingenuity pathway maps between BRCA1 and KLK2. EP300, AR, and CTNNB1 are three key molecules that connect BRCA1 and KLK2.
Paper: Profiling of Cross-Functional Peptidases Regulated Circulating Peptides in BRCA1 Mutant Breast Cancer. Jia Fan, et al. J Proteome Res. ;15(5):1534-1545. PMC5124559, Figure 7
Pathway figure: Schematic representation of the peptide generation pathway
